UBXN7 (UBX domain protein 7)
Signalling relations curated in SPIKE. Organism: Homo sapiens.

Upstream: ATR regulates (effect not stated) UBXN7 by phosphorylation. Stokes et al (Comb Lab) [Stokes 2007, PMID 18077418]
Upstream: ATM regulates (effect not stated) UBXN7 by phosphorylation [Matsuoka 2007, PMID 17525332]
Interacts with: HIF1A (IP) [PMID 18775313]